Pathway: D-glycero-D-manno-heptose 7-phosphate biosynthesis
Organism: Pseudomonas aeruginosa (strain LESB58)

Class: Carbohydrate biosynthesis

Sub-pathway: D-glycero-alpha-D-manno-heptose 7-phosphate and D-glycero-beta-D-manno-heptose 7-phosphate from sedoheptulose 7-phosphate
Step 1 of 1: Phosphoheptose isomerase, gene gmhA (PLES_48041), UniProt B7UZK3, EC 5.3.1.28
  2 D-sedoheptulose 7-phosphate = D-glycero-alpha-D-manno-heptose 7-phosphate + D-glycero-beta-D-manno-heptose 7-phosphate [RHEA:27489]
  Cofactors: Zn(2+)
  Location: Cytoplasm
  Function: Catalyzes the isomerization of sedoheptulose 7-phosphate in D-glycero-D-manno-heptose 7-phosphate.
  Evidence for the pathway: by sequence model
